A KEGG ortholog group

Reactions catalysed
  Succinate + NAD+ <=> Fumarate + NADH + H+ (R00402)

Pathways
  Carbon fixation pathways in prokaryotes (map00720)
  Metabolic pathways (map01100)
  Biosynthesis of secondary metabolites (map01110)
  Microbial metabolism in diverse environments (map01120)
  Carbon metabolism (map01200)

Modules
  Reductive citrate cycle (Arnon-Buchanan cycle) (M00173)

The ortholog described above: NADH-dependent fumarate reductase subunit C
KEGG ortholog K18558
Symbol: frdC
